L-cysteine biosynthesis in Sus scrofa (Pig)

Class: Amino-acid biosynthesis

Sub-pathway: L-cysteine from L-homocysteine and L-serine
Step 2 of 2: Cystathionine gamma-lyase, gene CTH, UniProt Q19QT7, EC 4.4.1.1, 4.4.1.2
  L,L-cystathionine + H2O => 2-oxobutanoate + L-cysteine + NH4(+) [RHEA:14005]
  L-cysteine + H2O => hydrogen sulfide + pyruvate + NH4(+) + H(+) [RHEA:24931]
  L-homocysteine + H2O => 2-oxobutanoate + hydrogen sulfide + NH4(+) + H(+) [RHEA:14501]
  L-homoserine => 2-oxobutanoate + NH4(+) [RHEA:24923]
  L-selenocystathionine + H2O => L-selenocysteine + 2-oxobutanoate + NH4(+) [RHEA:31151]
  Cofactors: pyridoxal 5'-phosphate
  Location: Cytoplasm
  Evidence for the pathway: by similarity
